Mitophagy in Regulating Cell Death
The Role of Mitophagy in Regulating Cell Death. Sunao Li, et al. Oxid Med Cell Longev. 2021;2021:6617256. PMC8154277, F1

Mechanism of mitophagy in different physiological and pathological contexts and mitophagy regulating cell death pathway. Mitophagy plays an important role in maintaining mitochondria homeostasis and various aspects of cellular function. Under physiological conditions, NIX-mediated mitophagy is required for mitochondrial removal during erythroblast differentiation. When in response to mitochondrial stressors, such as membrane depolarization, mitochondrial complex dysfunction, mutagenic stress, and proteotoxicity, distinct mitophagy pathways cooperate to regulate mitochondrial homeostasis. Nix can interplay with Rheb, an important protein for mitophagy, to initiate mitophagy. Nix also functions downstream of Parkin as a substrate. In addition, BNIP3 is able to inhibit PINK1 proteolytic degradation to facilitate Parkin mitochondrial recruitment and mitophagy. Upon mitochondrial depolarization, Mcl-1, as a mitophagy receptor, underwent rapid PINK1/Parkin-dependent polyubiquitination and degradation. AMBRA1-mediated mitophagy is also dependent on Parkin. These findings suggest that these pathways cooperate with each other to ensure efficient mitophagy. With overwhelming mitochondrial damage, the cell death pathway (necrosis, apoptosis, pyroptosis, ferroptosis and necroptosis) becomes dominant, and mitophagy could prevent the accumulation of dysfunctional mitochondria by regulating the cell death pathway.

Possible Homo sapiens genes, matched automatically to the figure's text: BNIP3
